Agpat5 (MGI:MGI:1196345)
Organism: Mus musculus
Type: Gene Ontology causal activity model

Annotated activities:
- Agpat5 has 1-acylglycerol-3-phosphate O-acyltransferase activity [direct assay: PMID 15367102]
- Agpat5 acts causally upstream of or within hematopoietic progenitor cell differentiation [genetic interaction: PMID 24029230]
- Agpat5 acts causally upstream of or within acylglycerol metabolic process [direct assay: PMID 15367102]
Other statements:
- Agpat5 (located in mitochondrion) [high throughput direct assay: PMID 18614015]